Organism: Homo sapiens

Complexes listed under this subunit:
1. [this subunit] x3 [PDB; PDB:4u1a, PDB:2f6q, PDB:4u19, PDB:4u18]

Subunit: ECI2